Alfadex (INN/NF)
KEGG drug D08846

[Properties]
* Formula: C36H60O30
* Exact mass: 972.3169
* Mol weight: 972.84

[Efficacy]
* Pharmaceutic aid (solubilizing, stabilizing)

[Cross-references]
* CAS: 10016-20-3
* PubChem: 96025529
* PDB-CCD: ACX[PDBj]
* LigandBox: D08846
* NIKKAJI: J209.149F
